Relations of Homo sapiens RSAD2 in Comparative Toxicogenomics Database, through Pathway Commons
Pathway Commons computed the links between genes from records about chemicals. Many just mean that two genes share a chemical or a treatment in the cited papers.

RSAD2 has its expression controlled by IFNA1 [PMID 20370541]; IFNA13 [PMID 20370541].
RSAD2 is affected by 17beta-estradiol [PMID 21185374]; 2,2',4,4',5,5'-hexachlorobiphenyl [PMID 23146750]; 2,2',4,4'-Tetrabromodiphenyl ether [PMID 23146750]; 2,3,7,8-tetrachlorodibenzodioxine [PMID 22298810]; 6alpha-methylprednisolone [PMID 19192274]; Copper [PMID 24690739]; DDT [PMID 25014179]; Lactic Acid [PMID 30851411]; N(alpha)-methyl-L-tryptophan [PMID 31054353]; Resveratrol [PMID 17257620]; S-(1,2-dichlorovinyl)-L-cysteine [PMID 35811015]; aflatoxin [PMID 34561900]; all-trans-retinoic acid [PMID 33167477]; alpha phellandrene [PMID 25075043]; avobenzone [PMID 31016361]; azathioprine [PMID 19192274]; benzo[a]pyrene [PMID 20064835, 27901495]; calcitriol [PMID 16002434]; cyclosporin A [PMID 19770486, 27989131]; diclofenac [PMID 19192274]; disulfiram [PMID 24690739]; doxorubicin [PMID 29803840]; formaldehyde [PMID 23649840, 28937961]; gadodiamide [PMID 20959327]; hydroxychloroquine [PMID 25321315].
RSAD2 is affected by iohexol [PMID 29705293]; iopamidol [PMID 29705293]; lipopolysaccharide [PMID 22687549, 25890327, 35811015]; malathion [PMID 37047231]; methotrexate [PMID 19192274, 24136188]; methylarsonous acid [PMID 18448484, 22108045]; nickel atom [PMID 24768652, 25583101]; paracetamol [PMID 21420995, 33387578]; piroxicam [PMID 19192274]; polychlorobiphenyl [PMID 21334430]; prednisolone [PMID 19192274]; quercetin [PMID 19729006]; silicon dioxide [PMID 22300531, 23221170, 25351596]; sodium arsenite [PMID 18448484, 28595984, 34032870]; sodium aurothiomalate [PMID 19192274]; succimer [PMID 26378955]; tamoxifen [PMID 19155303]; temozolomide [PMID 31758290]; tert-butyl hydroperoxide [PMID 15336504]; testosterone enanthate [PMID 17440010]; tofacitinib [PMID 25487280]; tunicamycin [PMID 33545341]; valproic acid [PMID 29154799]; zidovudine [PMID 20370541].